# 3-Oxochol-4-en-24-oyl-CoA
KEGG compound C21906

## Properties
Formula: C45H70N7O18P3S
Exact mass: 1121.3711
Mol weight: 1122.06

## Reactions
3-Oxocholan-24-oyl-CoA + NAD+ <=> 3-Oxochol-4-en-24-oyl-CoA + NADH + H+ (R12105, EC 1.3.1.114)
3-Oxochol-4-en-24-oyl-CoA + NAD+ <=> 3-Oxochola-4,6-dien-24-oyl-CoA + NADH + H+ (R12106, EC 1.3.1.114)
3,24-Dioxocholest-4-en-26-oyl-CoA + CoA <=> 3-Oxochol-4-en-24-oyl-CoA + Propanoyl-CoA (R13467, EC 2.3.1.16)
3-Oxochol-4-en-24-oyl-CoA + Acceptor <=> 3-Oxochol-4,22-dien-24-oyl-CoA + Reduced acceptor (R13468, EC 1.3.99.-)

## Pathways
Steroid degradation (map00984)
Microbial metabolism in diverse environments (map01120)
